Mitotane
Danio rerio, Comparative Toxicogenomics Database, MeSH D008939

Interactions in context:
- Mitotane inhibits the reaction [[6-fluorotestosterone co-treated with Norgestrel] binds to and results in increased activity of AR protein] (PMID 33049310)
- Mitotane binds to and results in increased activity of ESR1 protein (PMID 33049310)
- Mitotane binds to and results in increased activity of ESR2A protein (PMID 33049310)
- Mitotane binds to and results in increased activity of ESR2B protein (PMID 33049310)
- Mitotane binds to and results in increased activity of THRAA protein (PMID 33049310)
